A KEGG ortholog group

Pathways
  map04900 (map04900)

Diseases
  Congenital clubfoot (H00903)

Functional classification
  KEGG Orthology (KO) > Brite Hierarchies > Protein families: genetic information processing > Transcription factors
  Transcription factors > Eukaryotic type > Helix-turn-helix > Homeo domain Paired-related

This ortholog is paired-like homeodomain transcription factor 1.
KEGG ortholog K09356
Symbol: PITX1

Genes in model organisms
  Homo sapiens (human): PITX1
  Mus musculus (house mouse): Pitx1
  Rattus norvegicus (rat): Pitx1
  Danio rerio (zebrafish): pitx1

References
  Crawford MJ et al. Human and murine PTX1/Ptx1 gene maps to the region for Treacher Collins syndrome. Mamm Genome 8:841-5 (1997) PMID:9337397
  Alvarado DM et al. Pitx1 haploinsufficiency causes clubfoot in humans and a clubfoot-like phenotype in mice. Hum Mol Genet 20:3943-52 (2011) doi:10.1093/hmg/ddr313
  Mudie S et al. PITX1, a specificity determinant in the HIF-1alpha-mediated transcriptional response to hypoxia. Cell Cycle 13:3878-91 (2014) doi:10.4161/15384101.2014.972889
